glucuronosyl-N-acetylgalactosaminyl-proteoglycan 4-beta-N-acetylgalactosaminyltransferase
Rhea reaction RHEA:20800

Enzyme classification: EC 2.4.1.175, glucuronosyl-N-acetylgalactosaminyl-proteoglycan 4-beta-N-acetylgalactosaminyltransferase
Equation: 3-O-(beta-D-GlcA-(1->3)-beta-D-GalNAc-(1->4)-beta-D-GlcA-(1->3)-beta-D-Gal-(1->3)-beta-D-Gal-(1->4)-beta-D-Xyl)-L-seryl-[protein] + UDP-N-acetyl-alpha-D-galactosamine = 3-O-(beta-D-GalNAc-(1->4)-beta-D-GlcA-(1->3)-beta-D-GalNAc-(1->4)-beta-D-GlcA-(1->3)-beta-D-Gal-(1->3)-beta-D-Gal-(1->4)-beta-D-Xyl)-L-seryl-[protein] + UDP + H(+)
Left side:
- 3-O-(beta-D-GlcA-(1->3)-beta-D-GalNAc-(1->4)-beta-D-GlcA-(1->3)-beta-D-Gal-(1->3)-beta-D-Gal-(1->4)-beta-D-Xyl)-L-seryl-[protein]: GENERIC:14058; reactive part O(3)-(beta-D-GlcA-(1->3)-beta-D-GalNAc-(1->4)-beta-D-GlcA-(1->3)-beta-D-Gal-(1->3)-beta-D-Gal-(1->4)-beta-D-Xyl)-L-serine residue (CHEBI:138442)
- UDP-N-acetyl-alpha-D-galactosamine [UDP-N-acetyl-α-D-galactosamine(2−)]: CHEBI:67138; formula C17H25N3O17P2, charge -2; SMILES CC(=O)N[C@H]1[C@@H](OP(=O)([O-])OP(=O)([O-])OC[C@H]2O[C@@H](n3ccc(=O)[nH]c3=O)[C@H](O)[C@@H]2O)O[C@H](CO)[C@H](O)[C@@H]1O
Right side:
- 3-O-(beta-D-GalNAc-(1->4)-beta-D-GlcA-(1->3)-beta-D-GalNAc-(1->4)-beta-D-GlcA-(1->3)-beta-D-Gal-(1->3)-beta-D-Gal-(1->4)-beta-D-Xyl)-L-seryl-[protein]: GENERIC:14059; reactive part O(3)-(beta-D-GalNAc-(1->4)-beta-D-GlcA-(1->3)-beta-D-GalNAc-(1->4)-beta-D-GlcA-(1->3)-beta-D-Gal-(1->3)-beta-D-Gal-(1->4)-beta-D-Xyl)-L-serine residue (CHEBI:138443)
- UDP [UDP(3−)]: CHEBI:58223; formula C9H11N2O12P2, charge -3; SMILES O=c1ccn([C@@H]2O[C@H](COP(=O)([O-])OP(=O)([O-])[O-])[C@@H](O)[C@H]2O)c(=O)[nH]1
- H(+) [hydron]: CHEBI:15378; formula H, charge 1; SMILES [H+]
Reaction SMILES (left to right): *N[C@@H](CO[C@@H]1OC[C@@H](O[C@@H]2O[C@H](CO)[C@H](O)[C@H](O[C@@H]3O[C@H](CO)[C@H](O)[C@H](O[C@@H]4O[C@H](C(=O)[O-])[C@@H](O[C@@H]5O[C@H](CO)[C@@H](O)[C@H](O[C@@H]6O[C@H](C(=O)[O-])[C@@H](O)[C@H](O)[C@H]6O)[C@H]5NC(C)=O)[C@H](O)[C@H]4O)[C@H]3O)[C@H]2O)[C@H](O)[C@H]1O)C(*)=O.CC(=O)N[C@H]1[C@@H](OP(=O)([O-])OP(=O)([O-])OC[C@H]2O[C@@H](N3C=CC(=O)NC3=O)[C@H](O)[C@@H]2O)O[C@H](CO)[C@H](O)[C@@H]1O>>*N[C@@H](CO[C@@H]1OC[C@@H](O[C@@H]2O[C@H](CO)[C@H](O)[C@H](O[C@@H]3O[C@H](CO)[C@H](O)[C@H](O[C@@H]4O[C@H](C(=O)[O-])[C@@H](O[C@@H]5O[C@H](CO)[C@@H](O)[C@H](O[C@@H]6O[C@H](C(=O)[O-])[C@@H](O[C@@H]7O[C@H](CO)[C@@H](O)[C@H](O)[C@H]7NC(C)=O)[C@H](O)[C@H]6O)[C@H]5NC(C)=O)[C@H](O)[C@H]4O)[C@H]3O)[C@H]2O)[C@H](O)[C@H]1O)C(*)=O.O=C1C=CN([C@@H]2O[C@H](COP(=O)([O-])OP(=O)([O-])[O-])[C@@H](O)[C@H]2O)C(=O)N1.[H+]
Status: approved, chemically balanced.
Cross-references: MetaCyc RXN-16325; KEGG R04603; KEGG R05932

Enzymes curated in Swiss-Prot (8 proteins, 5 organisms):
- Caenorhabditis elegans: mig-22, Chondroitin sulfate synthase mig-22 (P45895); sqv-5, Chondroitin sulfate synthase sqv-5 (Q7Z1Z1; experimental; PMID:12761549, PMID:12761550)
- Escherichia coli: kfoC, Chondroitin synthase (Q8L0V4; experimental; PMID:11943778)
- Homo sapiens (Human): CHSY3, Chondroitin sulfate synthase 3 (Q70JA7; experimental; PMID:12907687, PMID:42204168); CHSY1, Chondroitin sulfate synthase 1 (Q86X52; physiological direction left-to-right; experimental; PMID:11514575, PMID:12716890, PMID:42204168)
- Mus musculus (Mouse): Chsy3, Chondroitin sulfate synthase 3 (Q5DTK1; by similarity); Chsy1, Chondroitin sulfate synthase 1 (Q6ZQ11; physiological direction left-to-right; by similarity)
- Pasteurella multocida (strain Pm70): fcbD, Chondroitin synthase (Q9CMP0; by similarity)

Literature: PMID:11943778, PMID:10818104, PMID:3922754, PMID:11514575
